Equation: glyoxal + O2 + H2O = glyoxylate + H2O2 + H(+)
Left side:
- glyoxal: CHEBI:34779; formula C2H2O2, charge 0; SMILES O=CC=O
- O2 [dioxygen]: CHEBI:15379; formula O2, charge 0; SMILES O=O
- H2O [water]: CHEBI:15377; formula H2O, charge 0; SMILES O
Right side:
- glyoxylate: CHEBI:36655; formula C2HO3, charge -1; SMILES O=CC(=O)[O-]
- H2O2 [hydrogen peroxide]: CHEBI:16240; formula H2O2, charge 0; SMILES OO
- H(+) [hydron]: CHEBI:15378; formula H, charge 1; SMILES [H+]
Reaction SMILES (left to right): [H]C(=O)C([H])=O.O=O.[H]O[H]>>[H]C(=O)C(=O)[O-].[H]OO[H].[H+]
Status: approved, chemically balanced.
Specific form of: an aldehyde + O2 + H2O = a carboxylate + H2O2 + H(+) (RHEA:16829)

Enzymes curated in Swiss-Prot (1 proteins, 1 organisms):
- Phanerodontia chrysosporium (White-rot fungus) (Sporotrichum pruinosum): GLX (Q01772; physiological direction left-to-right; experimental; PMID:3553159, PMID:8557673)

Literature: PMID:8557673, PMID:3553159, PMID:8346264, PMID:7592374

Enzyme classification: EC 1.2.3.15, (methyl)glyoxal oxidase
Gene Ontology function: GO:0004031 aldehyde oxidase activity
Cross-references: MetaCyc RXN-17511; KEGG R11351
Rhea entry RHEA:33439.
